Curated chemical-gene interactions, Comparative Toxicogenomics Database (part 1 of 2)
Organism: Mus musculus

The compound results in increased expression of protein:
- Ccl2, Gip, Ins2, Lep, Tnf (PMID 23783067)

Interactions in context:
- [the compound co-treated with Sodium Glutamate co-treated with Aspartame] affects the expression of ABCA1 mRNA (PMID 23783067)
- [the compound co-treated with Sodium Glutamate co-treated with Aspartame] affects the expression of ABCB4 mRNA (PMID 23783067)
- [the compound co-treated with Aspartame] affects the expression of ABCD1 mRNA (PMID 23783067)
- [the compound co-treated with Sodium Glutamate] affects the expression of ABCD1 mRNA (PMID 23783067)
- [the compound co-treated with Sodium Glutamate co-treated with Aspartame] affects the expression of ABCD1 mRNA (PMID 23783067)
- [the compound co-treated with Sodium Glutamate co-treated with Aspartame] affects the expression of ABCD2 mRNA (PMID 23783067)
- [the compound co-treated with Aspartame] affects the expression of ACAA1A mRNA (PMID 23783067)
- [the compound co-treated with Sodium Glutamate] affects the expression of ACAA1A mRNA (PMID 23783067)
- [the compound co-treated with Sodium Glutamate co-treated with Aspartame] affects the expression of ACAA1A mRNA (PMID 23783067)
- [the compound co-treated with Sodium Glutamate co-treated with Aspartame] affects the expression of ACAA1B mRNA (PMID 23783067)
- [the compound co-treated with Sodium Glutamate co-treated with Aspartame] affects the expression of ACACB mRNA (PMID 23783067)
- [the compound co-treated with Aspartame] affects the expression of ACADS mRNA (PMID 23783067)
- [the compound co-treated with Sodium Glutamate] affects the expression of ACADS mRNA (PMID 23783067)
- [the compound co-treated with Sodium Glutamate co-treated with Aspartame] affects the expression of ACADS mRNA (PMID 23783067)
- [the compound co-treated with Aspartame] affects the expression of ACADVL mRNA (PMID 23783067)
- [the compound co-treated with Sodium Glutamate] affects the expression of ACADVL mRNA (PMID 23783067)
- [the compound co-treated with Sodium Glutamate co-treated with Aspartame] affects the expression of ACADVL mRNA (PMID 23783067)
- [the compound co-treated with Aspartame] affects the expression of ACO1 mRNA (PMID 23783067)
- [the compound co-treated with Sodium Glutamate] affects the expression of ACO1 mRNA (PMID 23783067)
- [the compound co-treated with Sodium Glutamate co-treated with Aspartame] affects the expression of ACO1 mRNA (PMID 23783067)
- [the compound co-treated with Sodium Glutamate co-treated with Aspartame] affects the expression of ACOT1 mRNA (PMID 23783067)
- [the compound co-treated with Sodium Glutamate co-treated with Aspartame] affects the expression of ADGRE1 mRNA (PMID 23783067)
- [the compound co-treated with Sodium Glutamate co-treated with Aspartame] affects the expression of ALOX15 mRNA (PMID 23783067)
- [the compound co-treated with Aspartame] affects the expression of BAX mRNA (PMID 23783067)
- [the compound co-treated with Sodium Glutamate] affects the expression of BAX mRNA (PMID 23783067)
- [the compound co-treated with Sodium Glutamate co-treated with Aspartame] affects the expression of BAX mRNA (PMID 23783067)
- [the compound co-treated with Aspartame] affects the expression of CABP2 mRNA (PMID 23783067)
- [the compound co-treated with Sodium Glutamate] affects the expression of CABP2 mRNA (PMID 23783067)
- [the compound co-treated with Sodium Glutamate co-treated with Aspartame] affects the expression of CABP2 mRNA (PMID 23783067)
- [the compound co-treated with Aspartame] affects the expression of CACNA1A mRNA (PMID 23783067)
- [the compound co-treated with Sodium Glutamate] affects the expression of CACNA1A mRNA (PMID 23783067)
- [the compound co-treated with Sodium Glutamate co-treated with Aspartame] affects the expression of CACNA1A mRNA (PMID 23783067)
- [the compound co-treated with Aspartame] affects the expression of CACNA1I mRNA (PMID 23783067)
- [the compound co-treated with Sodium Glutamate] affects the expression of CACNA1I mRNA (PMID 23783067)
- [the compound co-treated with Sodium Glutamate co-treated with Aspartame] affects the expression of CACNA1I mRNA (PMID 23783067)
- [the compound co-treated with Aspartame] affects the expression of CACNA2D4 mRNA (PMID 23783067)
- [the compound co-treated with Sodium Glutamate] affects the expression of CACNA2D4 mRNA (PMID 23783067)
- [the compound co-treated with Sodium Glutamate co-treated with Aspartame] affects the expression of CACNA2D4 mRNA (PMID 23783067)
- [the compound co-treated with Aspartame] affects the expression of CACNB2 mRNA (PMID 23783067)
- [the compound co-treated with Sodium Glutamate] affects the expression of CACNB2 mRNA (PMID 23783067)
- [the compound co-treated with Sodium Glutamate co-treated with Aspartame] affects the expression of CACNB2 mRNA (PMID 23783067)
- [the compound co-treated with Aspartame] affects the expression of CACNG4 mRNA (PMID 23783067)
- [the compound co-treated with Sodium Glutamate] affects the expression of CACNG4 mRNA (PMID 23783067)
- [the compound co-treated with Sodium Glutamate co-treated with Aspartame] affects the expression of CACNG4 mRNA (PMID 23783067)
- [the compound co-treated with Aspartame] affects the expression of CACNG8 mRNA (PMID 23783067)
- [the compound co-treated with Sodium Glutamate] affects the expression of CACNG8 mRNA (PMID 23783067)
- [the compound co-treated with Sodium Glutamate co-treated with Aspartame] affects the expression of CACNG8 mRNA (PMID 23783067)
- [the compound co-treated with Aspartame] affects the expression of CALHM2 mRNA (PMID 23783067)
- [the compound co-treated with Sodium Glutamate] affects the expression of CALHM2 mRNA (PMID 23783067)
- [the compound co-treated with Sodium Glutamate co-treated with Aspartame] affects the expression of CALHM2 mRNA (PMID 23783067)
- [the compound co-treated with Aspartame] affects the expression of CALR3 mRNA (PMID 23783067)
- [the compound co-treated with Sodium Glutamate] affects the expression of CALR3 mRNA (PMID 23783067)
- [the compound co-treated with Sodium Glutamate co-treated with Aspartame] affects the expression of CALR3 mRNA (PMID 23783067)
- [the compound co-treated with Aspartame] affects the expression of CANT1 mRNA (PMID 23783067)
- [the compound co-treated with Sodium Glutamate] affects the expression of CANT1 mRNA (PMID 23783067)
- [the compound co-treated with Sodium Glutamate co-treated with Aspartame] affects the expression of CANT1 mRNA (PMID 23783067)
- [the compound co-treated with Aspartame] affects the expression of CASP9 mRNA (PMID 23783067)
- [the compound co-treated with Sodium Glutamate] affects the expression of CASP9 mRNA (PMID 23783067)
- [the compound co-treated with Sodium Glutamate co-treated with Aspartame] affects the expression of CASP9 mRNA (PMID 23783067)
- [the compound co-treated with Aspartame] results in increased expression of CCL2 protein (PMID 23783067)
- [the compound co-treated with Sodium Glutamate] results in increased expression of CCL2 protein (PMID 23783067)
- [Sodium Glutamate co-treated with Aspartame] inhibits the reaction [the compound results in increased expression of CCL2 protein] (PMID 23783067)
- [the compound co-treated with Sodium Glutamate co-treated with Aspartame] affects the expression of CDKN1B mRNA (PMID 23783067)
- [the compound co-treated with Aspartame] affects the expression of CHERP mRNA (PMID 23783067)
- [the compound co-treated with Sodium Glutamate] affects the expression of CHERP mRNA (PMID 23783067)
- [the compound co-treated with Sodium Glutamate co-treated with Aspartame] affects the expression of CHERP mRNA (PMID 23783067)
- [the compound co-treated with Aspartame] affects the expression of CMC1 mRNA (PMID 23783067)
- [the compound co-treated with Sodium Glutamate] affects the expression of CMC1 mRNA (PMID 23783067)
- [the compound co-treated with Sodium Glutamate co-treated with Aspartame] affects the expression of CMC1 mRNA (PMID 23783067)
- [the compound co-treated with Aspartame] affects the expression of COX11 mRNA (PMID 23783067)
- [the compound co-treated with Sodium Glutamate] affects the expression of COX11 mRNA (PMID 23783067)
- [the compound co-treated with Sodium Glutamate co-treated with Aspartame] affects the expression of COX11 mRNA (PMID 23783067)
- [the compound co-treated with Aspartame] affects the expression of COX7A1 mRNA (PMID 23783067)
- [the compound co-treated with Sodium Glutamate] affects the expression of COX7A1 mRNA (PMID 23783067)
- [the compound co-treated with Sodium Glutamate co-treated with Aspartame] affects the expression of COX7A1 mRNA (PMID 23783067)
- [the compound co-treated with Aspartame] affects the expression of COX8B mRNA (PMID 23783067)
- [the compound co-treated with Sodium Glutamate] affects the expression of COX8B mRNA (PMID 23783067)
- [the compound co-treated with Sodium Glutamate co-treated with Aspartame] affects the expression of COX8B mRNA (PMID 23783067)
- [the compound co-treated with Aspartame] affects the expression of CPT1B mRNA (PMID 23783067)
- [the compound co-treated with Sodium Glutamate] affects the expression of CPT1B mRNA (PMID 23783067)
- [the compound co-treated with Sodium Glutamate co-treated with Aspartame] affects the expression of CPT1B mRNA (PMID 23783067)
- [the compound co-treated with Sodium Glutamate co-treated with Aspartame] affects the expression of CPT1C mRNA (PMID 23783067)
- [the compound co-treated with Sodium Glutamate co-treated with Aspartame] affects the expression of CREB1 mRNA (PMID 23783067)
- [the compound co-treated with Sodium Glutamate co-treated with Aspartame] affects the expression of CSF1 mRNA (PMID 23783067)
- [the compound co-treated with Sodium Glutamate co-treated with Aspartame] affects the expression of CYP4A10 mRNA (PMID 23783067)
- [the compound co-treated with Sodium Glutamate co-treated with Aspartame] affects the expression of CYP4A14 mRNA (PMID 23783067)
- [the compound co-treated with Aspartame] affects the expression of DIABLO mRNA (PMID 23783067)
- [the compound co-treated with Sodium Glutamate] affects the expression of DIABLO mRNA (PMID 23783067)
- [the compound co-treated with Sodium Glutamate co-treated with Aspartame] affects the expression of DIABLO mRNA (PMID 23783067)
- [the compound co-treated with Aspartame] affects the expression of DNAJC27 mRNA (PMID 23783067)
- [the compound co-treated with Sodium Glutamate] affects the expression of DNAJC27 mRNA (PMID 23783067)
- [the compound co-treated with Sodium Glutamate co-treated with Aspartame] affects the expression of DNAJC27 mRNA (PMID 23783067)
- [the compound co-treated with Aspartame] affects the expression of E2F1 mRNA (PMID 23783067)
- [the compound co-treated with Sodium Glutamate] affects the expression of E2F1 mRNA (PMID 23783067)
- [the compound co-treated with Sodium Glutamate co-treated with Aspartame] affects the expression of E2F1 mRNA (PMID 23783067)
- [the compound co-treated with Aspartame] affects the expression of EHHADH mRNA (PMID 23783067)
- [the compound co-treated with Sodium Glutamate] affects the expression of EHHADH mRNA (PMID 23783067)
- [the compound co-treated with Sodium Glutamate co-treated with Aspartame] affects the expression of EHHADH mRNA (PMID 23783067)
- [the compound co-treated with Aspartame] affects the expression of EPHX2 mRNA (PMID 23783067)
- [the compound co-treated with Sodium Glutamate] affects the expression of EPHX2 mRNA (PMID 23783067)
- [the compound co-treated with Sodium Glutamate co-treated with Aspartame] affects the expression of EPHX2 mRNA (PMID 23783067)
- [the compound co-treated with Sodium Glutamate co-treated with Aspartame] affects the expression of FOXO3 mRNA (PMID 23783067)
- [the compound co-treated with Sodium Glutamate co-treated with Aspartame] affects the expression of GADD45B mRNA (PMID 23783067)
- [the compound co-treated with Aspartame] affects the expression of GFM2 mRNA (PMID 23783067)
- [the compound co-treated with Sodium Glutamate] affects the expression of GFM2 mRNA (PMID 23783067)
- [the compound co-treated with Sodium Glutamate co-treated with Aspartame] affects the expression of GFM2 mRNA (PMID 23783067)
- Aspartame promotes the reaction [the compound results in increased expression of GIP protein] (PMID 23783067)
- [the compound co-treated with Sodium Glutamate] results in increased expression of GIP protein (PMID 23783067)
- Sodium Glutamate inhibits the reaction [Aspartame promotes the reaction [the compound results in increased expression of GIP protein]] (PMID 23783067)
- [the compound co-treated with Aspartame] affects the expression of HADHA mRNA (PMID 23783067)
- [the compound co-treated with Sodium Glutamate] affects the expression of HADHA mRNA (PMID 23783067)
- [the compound co-treated with Sodium Glutamate co-treated with Aspartame] affects the expression of HADHA mRNA (PMID 23783067)
- [the compound co-treated with Aspartame] affects the expression of HADHB mRNA (PMID 23783067)
- [the compound co-treated with Sodium Glutamate] affects the expression of HADHB mRNA (PMID 23783067)
- [the compound co-treated with Sodium Glutamate co-treated with Aspartame] affects the expression of HADHB mRNA (PMID 23783067)
- [the compound co-treated with Sodium Glutamate co-treated with Aspartame] affects the expression of HDAC1 mRNA (PMID 23783067)
- [the compound co-treated with Sodium Glutamate co-treated with Aspartame] affects the expression of HDAC5 mRNA (PMID 23783067)
- [the compound co-treated with Sodium Glutamate co-treated with Aspartame] affects the expression of HGF mRNA (PMID 23783067)
- [the compound co-treated with Sodium Glutamate co-treated with Aspartame] affects the expression of HSPG2 mRNA (PMID 23783067)
- [the compound co-treated with Aspartame] affects the expression of IDH2 mRNA (PMID 23783067)
- [the compound co-treated with Sodium Glutamate] affects the expression of IDH2 mRNA (PMID 23783067)
- [the compound co-treated with Sodium Glutamate co-treated with Aspartame] affects the expression of IDH2 mRNA (PMID 23783067)
- [the compound co-treated with Aspartame] affects the expression of IMMT mRNA (PMID 23783067)
- [the compound co-treated with Sodium Glutamate] affects the expression of IMMT mRNA (PMID 23783067)
- [the compound co-treated with Sodium Glutamate co-treated with Aspartame] affects the expression of IMMT mRNA (PMID 23783067)
- Aspartame inhibits the reaction [the compound results in increased expression of INS2 protein] (PMID 23783067)
- [the compound co-treated with Sodium Glutamate co-treated with Aspartame] results in increased expression of INS2 protein (PMID 23783067)
- [the compound co-treated with Sodium Glutamate] results in increased expression of INS2 protein (PMID 23783067)
- [the compound co-treated with Aspartame] results in increased expression of LEP protein (PMID 23783067)
- [Sodium Glutamate co-treated with Aspartame] promotes the reaction [the compound results in increased expression of LEP protein] (PMID 23783067)
- Sodium Glutamate promotes the reaction [the compound results in increased expression of LEP protein] (PMID 23783067)
- [the compound co-treated with Sodium Glutamate co-treated with Aspartame] affects the expression of LIPG mRNA (PMID 23783067)
- [the compound co-treated with Sodium Glutamate co-treated with Aspartame] affects the expression of LRP1 mRNA (PMID 23783067)
- [the compound co-treated with Sodium Glutamate co-treated with Aspartame] affects the expression of LRP2 mRNA (PMID 23783067)
- [the compound co-treated with Sodium Glutamate co-treated with Aspartame] affects the expression of LRP4 mRNA (PMID 23783067)
- [the compound co-treated with Aspartame] affects the expression of MCU mRNA (PMID 23783067)
- [the compound co-treated with Sodium Glutamate] affects the expression of MCU mRNA (PMID 23783067)
- [the compound co-treated with Sodium Glutamate co-treated with Aspartame] affects the expression of MCU mRNA (PMID 23783067)
- [the compound co-treated with Sodium Glutamate co-treated with Aspartame] affects the expression of MDM2 mRNA (PMID 23783067)
- [the compound co-treated with Sodium Glutamate co-treated with Aspartame] affects the expression of MED23 mRNA (PMID 23783067)
- [the compound co-treated with Sodium Glutamate co-treated with Aspartame] affects the expression of MEF2D mRNA (PMID 23783067)
- [the compound co-treated with Aspartame] affects the expression of MICU1 mRNA (PMID 23783067)
- [the compound co-treated with Sodium Glutamate] affects the expression of MICU1 mRNA (PMID 23783067)
- [the compound co-treated with Sodium Glutamate co-treated with Aspartame] affects the expression of MICU1 mRNA (PMID 23783067)

Compound: Fats, Unsaturated (MeSH D005224)
